Type: small molecule
Organism: Homo sapiens

Targets:
1. [this small molecule] up-regulates the quantity of 1-phosphatidyl-1D-myo-inositol 4,5-bisphosphate(5-) (small molecule) as its precursor. PMID 9367159

Regulator: 1-phosphatidyl-1D-myo-inositol 4-phosphate(3-)
Identifier: CHEBI:58178